Organism: Homo sapiens

Regulation collected from pathway and interaction resources:
- HSF1 (Heat shock factor protein 1) inhibits [this gene product] [BioGRID, HINT, Wang; PMID 1628823, 9222609]
- MAP3K3 (Mitogen-activated protein kinase kinase kinase 3) acts on [this gene product] [PhosphoPoint, SPIKE; PMID 14743216, 17145710]
- RAF1 (RAF proto-oncogene serine/threonine-protein kinase) acts on [this gene product] [BioGRID, HPRD, PhosphoPoint; PMID 16322212, 16093354]
- ATM (Serine-protein kinase ATM) acts on [this gene product] [SPIKE; PMID 17525332]
- Signalling regulators without a cited paper, each activates [this gene product]: IFNGR1 [Cui2007, Wang]; MAX, MYC [Wang]
- Signalling regulators without a cited paper, each acts on [this gene product]: MOS [PhosphoPoint]
- HSF1 (Heat shock factor protein 1) induces transcription of [this gene product] [ARACNe-GTEx, DoRothEA-A, ExTRI, HTRI, HTRIdb, NTNU.Curated, TRRUST, DoRothEA confidence A; PMID 10440232, 12007842, 12064483, 12782657, 12805380, 12813038, 14673132, 1508207, 15777846, 16447264, 16554822, 18197143, 18451878, 18657505, 19818013, 20566634, 21078672, 21932106, 22797943, 22940245, 23264262, 23349863, 23542779, 23733891, 25024384, 25053922, 7553870, 8035809, 8078944, 8114740, 8455624, 9276725, 9482883, 9499401, 9665826, 9738016, 9880553]
- HSF2 (Heat shock factor protein 2) induces transcription of [this gene product] [DoRothEA-A, ExTRI, HTRI, HTRIdb, TRRUST, DoRothEA confidence A; PMID 12813038, 1508207, 20937767, 8035809, 8114740, 9738016]
- HIF1A (Hypoxia-inducible factor 1-alpha) induces transcription of [this gene product] [ARACNe-GTEx, ExTRI, HTRI, HTRIdb, NTNU.Curated, DoRothEA confidence D; PMID 14726529, 15794924, 18683594, 18844219, 20068160]
- STAT3 (Signal transducer and activator of transcription 3) induces transcription of [this gene product] [ExTRI, NTNU.Curated, TRRUST, DoRothEA confidence D; PMID 10440232, 19754877, 22069317, 25088258, 9880553]
- MYC (Myc proto-oncogene protein) induces transcription of [this gene product] [ExTRI, RegNetwork, TFactS, TRED, TRRUST, DoRothEA confidence A; PMID 10446203, 14519204, 1534087, 1562593]
- STAT1 (Signal transducer and activator of transcription 1-alpha/beta) induces transcription of [this gene product] [ExTRI, NTNU.Curated; PMID 10440232, 9880553]
- CEBPA (CCAAT/enhancer-binding protein alpha) induces transcription of [this gene product] [PAZAR, RegNetwork, TRED, TRRUST, DoRothEA confidence A; PMID 2247079]
- CEBPZ (CCAAT/enhancer-binding protein zeta) induces transcription of [this gene product] [GOA; PMID 2247079]
- CREG1 (Protein CREG1) represses transcription of [this gene product] [TRRUST; PMID 9710587]
- JUN (Transcription factor Jun) induces transcription of [this gene product] [ExTRI, NTNU.Curated; PMID 20566634]
- MXD1 (Max dimerization protein 1) induces transcription of [this gene product] [ExTRI, NTNU.Curated; PMID 8681791]
- NR3C1 (Glucocorticoid receptor) represses transcription of [this gene product] [ExTRI, NTNU.Curated; PMID 14673132]
- RCOR2 (REST corepressor 2) induces transcription of [this gene product] [ExTRI, NTNU.Curated; PMID 18657505]
- SIRT1 (NAD-dependent protein deacetylase sirtuin-1) induces transcription of [this gene product] [TRRUST; PMID 23349863]
- YY1 (Transcriptional repressor protein YY1) induces transcription of [this gene product] [ExTRI, NTNU.Curated; PMID 8972185]
- hsa-let-7c-5p targets the mRNA of [this gene product] [miRTarBase; PMID 26923191]
- hsa-miR-1-3p targets the mRNA of [this gene product] [miRTarBase; PMID 17715156]
- hsa-miR-30c targets the mRNA of [this gene product] [miRTarBase; PMID 22842562]
- Small molecules without a cited paper, each acts on [this gene product]: 3690, 387447, 6253, 9829523 [CancerDrugsDB]
- Binding partners, no direction known: APPBP2 [HuRI, IntAct; PMID 25416956, 32296183]; AR [BioGRID, NetPath; PMID 36773708, 14517289]; BAG1 [BioGRID, HINT, InnateDB, NetPath; PMID 11520069, 11231577, 12874020, 19931284, 9305631, 14517289]; BAG3 [BioGRID, HINT, InnateDB; PMID 28859986, 12750378, 19931284, 21233200]; BAG5 [HINT, SPIKE; PMID 15603737, 21358815]; CD40 [HPRD, InnateDB; PMID 12356871]; CDC73 [HPRD, SPIKE; PMID 16169070, 16713569]; DDIT4 [HPRD, SPIKE; PMID 16713569]; DNAJA3 [Cui2007, Wang]; DNAJB1 [Cui2007, HINT, Wang; PMID 14503850, 35271311]; EGFR [HINT, IntAct, Lit-BM-17; PMID 20029029, 24658140, 25402006, 31980649, 12006493, 18271526]; ESR1 [HINT, HPRD; PMID 20348541, 9222609, 15556606]; HDAC3 [HPRD, SPIKE; PMID 11777905, 16713569]; HIF1A [BioGRID, HINT; PMID 21124777, 14726529, 19940151]; HSP90AA1 [Cui2007, HINT, Wang; PMID 21360678, 35271311, 35760815]; HSPA8 [HINT, IntAct; PMID 22990239, 29568061, 33961781, 35271311, 30021884]; HSPBP1 [BioGRID, HINT, HPRD; PMID 19659607, 14503850]; JAK2 [Cui2007, Wang]; NR3C2 [HPRD, SPIKE; PMID 9392437, 16713569]; PRSS23 [HPRD, SPIKE; PMID 16169070, 16713569]; SGTA [HINT, Lit-BM-17; PMID 12482202, 24753260, 16777091]; SNCA [BioGRID, HINT; PMID 14711827, 17010992, 21832061, 21985244]; SOD1 [BioGRID, Lit-BM-17; PMID 17992192, 15198682, 15358145]; STUB1 [BioGRID, HINT, HPRD, Lit-BM-17; PMID 23412384, 10330192, 16169850, 16275660, 16554822, 17545168, 19648119, 19913553, 20146531, 20704274, 21358815, 21454478, 21518764, 23344957, 26010904, 27708256, 29317501, 30911017, 31320752, 35061295, 16293251, 12574167, 14532117, 15538384, 17317785, 18436529, 18784277, 19196961, 19892702, 19940151, 20349136, 20661446, 21325980, 21549100, 21775628, 22824801, 23271055, 23410750, 23764847]

Intercellular roles and location: extracellular, intracellular, ligand
NetPath pathways: Androgen receptor (AR); Epidermal growth factor receptor (EGFR); Tumor necrosis factor (TNF) alpha

Target: HSPA4
Identifier: P34932
Protein name: Heat shock 70 kDa protein 4